Microtubule ends
Organism: Homo sapiens
Source: HPA subcellular, location

Members (7):
1. CAMSAP2, CEP170B, CLIP1, KIF18B, RNF4, RPP30, TRIM46